Organism: Homo sapiens
Category: Drug Action

## Compounds and other labels in the diagram
Tegafur

Pathway: Tegafur Drug Metabolism Action Pathway (PW146050)